MYH13 (myosin, heavy chain 13, skeletal muscle)
Signalling relations curated in SPIKE. Organism: Homo sapiens.

- Member of: MHC (family)
- Interacts with: LSM7 (Y2H) [PMID 17145710]; DGKD [PMID 10082674]; AKT2 [PMID 10082674]